a cis,cis-delta9,27-3-hydroxyC46:2-[acp] (cpd28439) in ModelSEED biochemistry

formula C60H112N3O10PR2S, charge 0; SMILES *[NH2+][C@@H](COP(=O)([O-])OCC(C)(C)[C@@H](O)C(=O)NCCC(=O)NCCSC(=O)C[C@H](O)CCCCC/C=C\CCCCCCCCCCCCCCCC/C=C\CCCCCCCCCCCCCCCCCC)C(*)=O

Synonyms: cis-cis-D9-27-3-hydroxyC46-2-ACPs

MetaCyc cis-cis-D9-27-3-hydroxyC46-2-ACPs

Formed in:
- NADPH + H+ + a cis,cis-delta9,27-3-oxo-C46:2-[acp] <=> NADP + a cis,cis-delta9,27-3-hydroxyC46:2-[acp] (rxn26685, EC 1.1.1.100)
Consumed in:
- a cis,cis-delta9,27-3-hydroxyC46:2-[acp] <=> H2O + a trans-delta2-cis,cis-delta9,27-C46:3-[acp] (rxn26688)